CSS2 (SGD:S000001916)
Organism: Saccharomyces cerevisiae S288C
Type: Gene Ontology causal activity model

Annotated activities:
- CSS2 has no recorded biological process [no data found: GO_REF:0000015]
- CSS2 has no recorded molecular function [no data found: GO_REF:0000015]
Other statements:
- CSS2 (located in endoplasmic reticulum) [high throughput direct assay: PMID 26928762]
- CSS2 (located in extracellular region) [high throughput direct assay: PMID 26928762]